Carnitine biosynthesis in Neurospora crassa (strain ATCC 24698 / 74-OR23-1A / CBS 708.71 / DSM 1257 / FGSC 987)

Class: Amine and polyamine biosynthesis

Member: Trimethyllysine dioxygenase, gene cbs-1, UniProt Q96UB1, EC 1.14.11.8
  N(6),N(6),N(6)-trimethyl-L-lysine + 2-oxoglutarate + O2 = (3S)-3-hydroxy-N(6),N(6),N(6)-trimethyl-L-lysine + succinate + CO2 [RHEA:14181] PMID:12023072
  Cofactors: Fe(2+), L-ascorbate
  Evidence for the pathway: experimental (PMID:12023072)
